a mannosylerythritol lipid A (cpd44888) in ModelSEED biochemistry

formula C16H22O13R2, charge 0; SMILES *C(=O)OC1[C@H](OC(*)=O)[C@H](OC[C@H](O)[C@H](O)CO)O[C@H](COC(C)=O)[C@H]1OC(C)=O

Synonyms: MEL-A

MetaCyc CPD-25640

Formed in:
- Acetyl-CoA + a mannosylerythritol lipid B <=> CoA + a mannosylerythritol lipid A (rxn59868)
- Acetyl-CoA + a mannosylerythritol lipid C <=> CoA + a mannosylerythritol lipid A (rxn60635)